HPV E5 to PDGFR-RAS-ERK signaling pathway
KEGG network element N00369, Homo sapiens
Type: Pathogen

Definition:
E5 -> PDGFRB

Steps:
Step 1: E5 (Alphapapillomavirus protein E5) activates PDGFRB.

Perturbants:
* K21812 (E5)  E5; HPV protein E5

Genes:
* PDGFRB; platelet derived growth factor receptor beta (GeneID 5159)

Network maps:
* Human papillomavirus (HPV) (nt06166)

Pathways:
* Human papillomavirus infection (hsa05165)

Diseases:
* Cervical cancer (H00030)

References:
* DiMaio D and Petti LM. The E5 proteins. Virology 445:99-114 (2013) PMID:23731971
* Venuti A et al. Papillomavirus E5: the smallest oncoprotein with many functions. Mol Cancer 10:140 (2011) PMID:22078316
